EC 4.1.3.32: 2,3-Dimethylmalate lyase (BRENDA)
Reaction: (2R,3S)-2,3-dimethylmalate = propanoate + pyruvate
Class: Lyases > Carbon-carbon lyases > Oxo-acid-lyases
Synonyms: Lyase, 2,3-dimethylmalate, (2R,3S)-dimethylmalate lyase, 2,3-dimethylmalate lyase, DMML, An07g08390
BRENDA pathways: oxalate biosynthesis
MetaCyc pathways: nicotinate degradation III; oxalate biosynthesis
KEGG pathways: Microbial metabolism in diverse environments; Nicotinate and nicotinamide metabolism

Pirzer, P.; Lill, U.; Eggerer, H. Nicotinic acid metabolism. 2,3-Dimethylmalate lyase (1979), Hoppe-Seyler's Z. Physiol. Chem., 360, 1693-1702.
Organisms: Eubacterium barkeri
Substrates and products: 2,3-Dimethylmalate -> Propanoate + pyruvate
Metals and ions: Mg2+ (Km: 0.14 mM); Mg2+ (inhibitory above 10 mM)
Activators (+): mercaptans (activity is dependent on)
Inhibitors (-): cystamine; Disulfide; iodoacetamide; iodoacetate; Mg2+ (above 10 mM; inhibits at high concentrations)
KM: 0.66 mM for 2,3-dimethylmalate
Molecular weight: 125000 Da (gel filtration)
pH optimum: 8

Lill, U.; Pirzer, P.; Kukla, D.; Huber, R.; Eggerer, H. Nicotinic acid metabolism. Enzymic preparation and absolute configuration of the substrate for 2,3-dimethylmalate lyase (1980), Hoppe-Seyler's Z. Physiol. Chem., 361, 875-884.
Organisms: Eubacterium barkeri
Substrates and products: 2,3-Dimethylmalate -> Propanoate + pyruvate ((2R,3S)-2,3-dimethylmalate)
Metals and ions: Mg2+ (influence of Mg2+ on the equilibrium, inhibition at high concentration)

L๖hlein, G.; Eggerer, H. Nicotinic acid metabolism. Stereochemical course of the (2R,3S)-2,3-dimethylmalate lyase reaction (1982), Hoppe-Seyler's Z. Physiol. Chem., 363, 1103-1109.
Organisms: Eubacterium barkeri
Reaction and mechanism: (2R,3S)-2,3-dimethylmalate = propanoate + pyruvate (cleavage reaction on (2R,3S)-2,3-dimethylmalate lyase proceeds with inversion of configuration at C-3 of the substrate which becomes C-2 of propanoate)
Substrates and products: 2,3-Dimethylmalate -> Propanoate + pyruvate ((2R,3S)-2,3-dimethylmalate)

Eggerer, H. Completion of the degradation scheme for nicotinic acid by Clostridium barkeri (1985), Curr. Top. Cell. Regul., 26, 411-418.
Organisms: Eubacterium barkeri
Natural substrates and products: inducible enzyme
Substrates and products: 2,3-Dimethylmalate -> Propanoate + pyruvate
Metals and ions: Mg2+ (dependent on); Mg2+ (Km: 0.14 mM)
Activators (+): thiols (dependent on)
Inhibitors (-): iodoacetate (irreversible inactivation)
KM: 0.66 mM for 2,3-dimethylmalate

Alhapel, A.; Darley, D.J.; Wagener, N.; Eckel, E.; Elsner, N.; Pierik, A.J. Molecular and functional analysis of nicotinate catabolism in Eubacterium barkeri (2006), Proc. Natl. Acad. Sci. USA, 103, 12341-12346.
Organisms: Eubacterium barkeri
Protein: strain DSMZ 1223
Substrates and products: (2R,3S)-dimethylmalate -> propanoate + pyruvate
Metals and ions: Mg2+ (dependent)
Subunits: homotetramer (4 * 31400, SDS-PAGE)
Molecular weight: 31400 Da (4 * 31400, SDS-PAGE)
Cloning: expressed in Escherichia coli BL21 cells
Purification: (NH4)2SO4 precipitation, Source Phe column chromatography, and Source 15Q FPLC column chromatography
Names used: (2R,3S)-dimethylmalate lyase

Narayanan, B.; Niu, W.; Joosten, H.J.; Li, Z.; Kuipers, R.K.; Schaap, P.J.; Dunaway-Mariano, D.; Herzberg, O. Structure and function of 2,3-dimethylmalate lyase, a PEP mutase/isocitrate lyase superfamily member (2009), J. Mol. Biol., 386, 486-503.
Organisms: Aspergillus niger
Protein: An07g08390;AnigIFM63604_010932;CAN33_0017865 (Q2L887)
Natural substrates and products: (2R,3S)-2,3-dimethylmalate -> propanoate + pyruvate
Substrates and products: (2R)-ethyl-(3S)-methylmalate -> ?; (2R)-ethylmalate -> ?; (2R)-methylmalate -> ?; (2R)-propyl-(3S)-methylmalate -> ?; (2R,3S)-2-methylisocitrate -> ?; (2R,3S)-dimethylmalate -> propanoate + pyruvate; (2R,3S)-isocitrate -> ?; (2R,3S)-methylisocitrate -> ?; (2S)-methylmalate -> ?; (2S,3R)-2-methylisocitrate -> ?; (3S)-isopropylmalate -> ?; (R)-malate -> ?; (S)-malate -> ?; 3,3-difluoroxaloacetate -> ?; 3-butylmalate -> ?; carboxyphosphoenolpyruvate -> ?; (2R,3S)-isocitrate, (R)-malate, (S)-malate, (2S)-methylmalate, (3S)-isopropylmalate, 3-butylmalate, phosphonopyruvate, carboxyphenolpyruvate, 3,3-difluoroxaloacetate, oxalate are no substrates; (2R,3S)-isocitrate, (R)-malate, (S)-malated, (2S)-methylmalate, (3S)-isopropylmalate, 3-butylmalate, phosphonopyruvate, carboxyphosphoenolpyruvate, 3,3-difluoroxaloacetate, and oxalate are no substrates; DMML also possesses significant oxaloacetate acetyl hydrolase activity; oxaloacetate -> ?; oxaloacetate -> acetate + oxalate; phosphonopyruvate -> ?
Metals and ions: Mg2+; Mg2+ (required for activity); Mg2+ (required for activity (5 mM)); Mn2+
Inhibitors (-): (2R,3S)-isocitrate; (R)-malate; (S)-malate; 3,3-difluoroxaloacetate (tight binding competitive inhibitor); carboxyphosphoenolpyruvate; (2R,3S)-isocitrate, (R)-malate, (S)-malate, and carboxyphosphoenolpyruvate are not inhibitors; oxalate (weak binding competitive inhibitor); Phosphonopyruvate
Ki: 0.0024 mM for Phosphonopyruvate; 0.0024 mM for Phosphonopyruvate (in 50 mM K+-HEPES (pH 7.5 and 25°C)); 0.0025 mM for 3,3-difluoroxaloacetate; 0.0025 mM for 3,3-difluoroxaloacetate (in 50 mM K+-HEPES (pH 7.5 and 25°C)); 1.6 mM for oxalate; 1.6 mM for oxalate (in 50 mM K+-HEPES (pH 7.5 and 25°C)); 2.4 mM for Phosphonopyruvate; 2.5 mM for 3,3-difluoroxaloacetate; 5 mM for (S)-malate (Ki above 5 mM); 5 mM for (R)-malate (Ki above 5 mM); 5 mM for (2R,3S)-isocitrate (Ki above 5 mM); 5 mM for (2E)-2-(phosphonooxy)but-2-enedioic acid (Ki above 5 mM); 5 mM for (S)-malate (larger than 5 mM); 5 mM for (R)-malate (larger than 5 mM); 5 mM for (2R,3S)-isocitrate (larger than 5 mM); 5 mM for carboxyphosphoenolpyruvate (larger than 5 mM)
KM: 0.027 mM for oxaloacetate (mutant C124S); 0.027 mM for oxaloacetate (mutant enzyme C124S, at pH 7.5 and 25°C); 0.036 mM for (2R,3S)-dimethylmalate (mutant C124A); 0.036 mM for (2R,3S)-dimethylmalate (mutant enzyme C124A, at pH 7.5 and 25°C); 0.036 mM for (2R,3S)-dimethylmalate (mutant enzyme C124A, in 50 mM K+-HEPES (pH 7.5 and 25°C)); 0.142 mM for oxaloacetate (mutant C124A); 0.142 mM for oxaloacetate (mutant enzyme C124A, at pH 7.5 and 25°C); 0.22 mM for (2R,3S)-dimethylmalate; 0.22 mM for oxaloacetate (wild type); 0.22 mM for (2R,3S)-dimethylmalate (wild type); 0.22 mM for oxaloacetate (direct optical method, K+-Hepes as buffer); 0.22 mM for oxaloacetate (wild type enzyme, at pH 7.5 and 25°C); 0.22 mM for (2R,3S)-dimethylmalate (wild type enzyme, at pH 7.5 and 25°C); 0.22 mM for (2R,3S)-dimethylmalate (wild type enzyme, in 50 mM K+-HEPES (pH 7.5 and 25°C)); 0.234 mM for oxaloacetate (direct optical method, imidazole as buffer); 1.11 mM for oxaloacetate (mutant enzyme P240S, at pH 7.5 and 25°C); 1.11 mM for oxaloacetate (mutant P240S); 1.17 mM for (2R)-ethyl-(3S)-methylmalate; 1.17 mM for (2R)-ethyl-(3S)-methylmalate (wild type enzyme, at pH 7.5 and 25°C); 1.17 mM for (2R)-ethyl-(3S)-methylmalate (wild type enzyme, in 50 mM K+-HEPES (pH 7.5 and 25°C)); 1.22 mM for oxaloacetate (mutant enzyme P240T, at pH 7.5 and 25°C); 1.22 mM for oxaloacetate (mutant P240T); 2.2 mM for (2R)-methylmalate; 2.2 mM for (2R)-methylmalate (wild type enzyme, at pH 7.5 and 25°C); 2.2 mM for (2R)-methylmalate (wild type enzyme, in 50 mM K+-HEPES (pH 7.5 and 25°C)); 2.7 mM for (2R)-propyl-(3S)-methylmalate; 2.7 mM for (2R)-propyl-(3S)-methylmalate (wild type enzyme, at pH 7.5 and 25°C); 2.7 mM for (2R)-propyl-(3S)-methylmalate (wild type enzyme, in 50 mM K+-HEPES (pH 7.5 and 25°C)); 3.6 mM for (2R,3S)-dimethylmalate (mutant C124S); 3.6 mM for (2R,3S)-dimethylmalate (mutant enzyme C124S, at pH 7.5 and 25°C); 3.6 mM for (2R,3S)-dimethylmalate (mutant enzyme C124S, in 50 mM K+-HEPES (pH 7.5 and 25°C)); 4.1 mM for (2R,3S)-dimethylmalate (mutant enzyme P240T, at pH 7.5 and 25°C); 4.1 mM for (2R,3S)-dimethylmalate (mutant P240T); 4.1 mM for (2R,3S)-dimethylmalate (mutant enzyme P240T, in 50 mM K+-HEPES (pH 7.5 and 25°C)); 5.9 mM for (2R,3S)-dimethylmalate (mutant enzyme P240S, at pH 7.5 and 25°C); 5.9 mM for (2R,3S)-dimethylmalate (mutant P240S); 5.9 mM for (2R,3S)-dimethylmalate (mutant enzyme P240S, in 50 mM K+-HEPES (pH 7.5 and 25°C)); 6 mM for (2R,3S)-dimethylmalate (mutant D59S); 6 mM for (2R,3S)-dimethylmalate (mutant enzyme D59S, at pH 7.5 and 25°C); 6 mM for (2R,3S)-dimethylmalate (mutant enzyme D59S, in 50 mM K+-HEPES (pH 7.5 and 25°C)); 7.4 mM for (2R,3S)-dimethylmalate (mutant D59A); 7.4 mM for (2R,3S)-dimethylmalate (mutant enzyme D59A, at pH 7.5 and 25°C); 7.4 mM for (2R,3S)-dimethylmalate (mutant enzyme D59A, in 50 mM K+-HEPES (pH 7.5 and 25°C)); 12 mM for (2R)-ethylmalate; 12 mM for (2S,3R)-2-methylisocitrate; 12 mM for (2R,3S)-methylisocitrate; 12 mM for (2R,3S)-2-methylisocitrate (wild type enzyme, at pH 7.5 and 25°C); 12 mM for (2R)-ethylmalate (wild type enzyme, at pH 7.5 and 25°C); 12 mM for (2S,3R)-2-methylisocitrate (wild type enzyme, at pH 7.5 and 25°C); 12 mM for (2R,3S)-2-methylisocitrate (wild type enzyme, in 50 mM K+-HEPES (pH 7.5 and 25°C)); 12 mM for (2R)-ethylmalate (wild type enzyme, in 50 mM K+-HEPES (pH 7.5 and 25°C)); 12 mM for (2S,3R)-2-methylisocitrate (wild type enzyme, in 50 mM K+-HEPES (pH 7.5 and 25°C))
kcat: 0.00001 s-1 for oxaloacetate (mutant Y44F, smaller than 0.00001 s-1); 0.00001 s-1 for (2R,3S)-dimethylmalate (mutant Y44F, smaller than 0.00001 s-1); 0.00001 s-1 for (S)-malate (smaller than 0.00001 s-1); 0.00001 s-1 for Phosphonopyruvate (smaller than 0.00001 s-1); 0.00001 s-1 for (R)-malate (smaller than 0.00001 s-1); 0.00001 s-1 for (2R,3S)-isocitrate (smaller than 0.00001 s-1); 0.00001 s-1 for carboxyphosphoenolpyruvate (smaller than 0.00001 s-1); 0.00001 s-1 for 3,3-difluoroxaloacetate (smaller than 0.00001 s-1); 0.00001 s-1 for 3-butylmalate (smaller than 0.00001 s-1); 0.00001 s-1 for (2S)-methylmalate (smaller than 0.00001 s-1); 0.00001 s-1 for (3S)-isopropylmalate (smaller than 0.00001 s-1); 0.00001 s-1 for (2R,3S)-dimethylmalate (mutant enzyme Y44F, in 50 mM K+-HEPES (pH 7.5 and 25°C)); 0.000121 s-1 for (2R,3S)-dimethylmalate (mutant C124S); 0.000121 s-1 for (2R,3S)-dimethylmalate (mutant enzyme C124S, at pH 7.5 and 25°C); 0.000121 s-1 for (2R,3S)-dimethylmalate (mutant enzyme C124S, in 50 mM K+-HEPES (pH 7.5 and 25°C)); 0.00014 s-1 for (2R,3S)-dimethylmalate (mutant D59S); 0.00014 s-1 for (2R,3S)-dimethylmalate (mutant enzyme D59S, at pH 7.5 and 25°C); 0.00014 s-1 for (2R,3S)-dimethylmalate (mutant enzyme D59S, in 50 mM K+-HEPES (pH 7.5 and 25°C)); 0.000178 s-1 for (2R,3S)-dimethylmalate (mutant C124A); 0.000178 s-1 for (2R,3S)-dimethylmalate (mutant enzyme C124A, at pH 7.5 and 25°C); 0.000178 s-1 for (2R,3S)-dimethylmalate (mutant enzyme C124A, in 50 mM K+-HEPES (pH 7.5 and 25°C)); 0.000427 s-1 for (2R,3S)-dimethylmalate (mutant D59A); 0.000427 s-1 for (2R,3S)-dimethylmalate (mutant enzyme D59A, at pH 7.5 and 25°C); 0.000427 s-1 for (2R,3S)-dimethylmalate (mutant enzyme D59A, in 50 mM K+-HEPES (pH 7.5 and 25°C)); 0.081 s-1 for oxaloacetate (mutant C124S); 0.081 s-1 for oxaloacetate (mutant enzyme C124S, at pH 7.5 and 25°C); 0.082 s-1 for oxaloacetate (mutant enzyme P240T, at pH 7.5 and 25°C); 0.082 s-1 for oxaloacetate (mutant P240T); 0.125 s-1 for oxaloacetate (mutant C124A); 0.125 s-1 for oxaloacetate (mutant enzyme C124A, at pH 7.5 and 25°C); 0.13 s-1 for (2S,3R)-2-methylisocitrate; 0.13 s-1 for (2R,3S)-methylisocitrate; 0.13 s-1 for (2R,3S)-2-methylisocitrate (wild type enzyme, at pH 7.5 and 25°C); 0.13 s-1 for (2S,3R)-2-methylisocitrate (wild type enzyme, at pH 7.5 and 25°C); 0.13 s-1 for (2R,3S)-2-methylisocitrate (wild type enzyme, in 50 mM K+-HEPES (pH 7.5 and 25°C)); 0.13 s-1 for (2S,3R)-2-methylisocitrate (wild type enzyme, in 50 mM K+-HEPES (pH 7.5 and 25°C)); 0.357 s-1 for oxaloacetate (mutant enzyme P240S, at pH 7.5 and 25°C); 0.357 s-1 for oxaloacetate (mutant P240S); 0.48 s-1 for oxaloacetate (wild type); 0.48 s-1 for oxaloacetate (direct optical method, K+-Hepes as buffer); 0.48 s-1 for oxaloacetate (wild type enzyme, at pH 7.5 and 25°C); 0.505 s-1 for oxaloacetate (direct optical method, imidazole as buffer); 0.79 s-1 for (2R)-propyl-(3S)-methylmalate; 0.79 s-1 for (2R)-propyl-(3S)-methylmalate (wild type enzyme, at pH 7.5 and 25°C); 0.79 s-1 for (2R)-propyl-(3S)-methylmalate (wild type enzyme, in 50 mM K+-HEPES (pH 7.5 and 25°C)); 2.64 s-1 for (2R)-methylmalate; 2.64 s-1 for (2R)-methylmalate (wild type enzyme, at pH 7.5 and 25°C); 2.64 s-1 for (2R)-methylmalate (wild type enzyme, in 50 mM K+-HEPES (pH 7.5 and 25°C)); 2.8 s-1 for (2R,3S)-dimethylmalate (mutant enzyme P240T, at pH 7.5 and 25°C); 2.8 s-1 for (2R,3S)-dimethylmalate (mutant P240T); 2.8 s-1 for (2R,3S)-dimethylmalate (mutant enzyme P240T, in 50 mM K+-HEPES (pH 7.5 and 25°C)); 4.4 s-1 for (2R)-ethylmalate; 4.4 s-1 for (2R)-ethylmalate (wild type enzyme, at pH 7.5 and 25°C); 4.4 s-1 for (2R)-ethylmalate (wild type enzyme, in 50 mM K+-HEPES (pH 7.5 and 25°C)); 11.7 s-1 for (2R,3S)-dimethylmalate (mutant enzyme P240S, at pH 7.5 and 25°C); 11.7 s-1 for (2R,3S)-dimethylmalate (mutant P240S); 11.7 s-1 for (2R,3S)-dimethylmalate (mutant enzyme P240S, in 50 mM K+-HEPES (pH 7.5 and 25°C)); 19.2 s-1 for (2R,3S)-dimethylmalate; 19.2 s-1 for (2R,3S)-dimethylmalate (wild type)
kcat: 19.2 s-1 for (2R,3S)-dimethylmalate (wild type enzyme, at pH 7.5 and 25°C); 19.2 s-1 for (2R,3S)-dimethylmalate (wild type enzyme, in 50 mM K+-HEPES (pH 7.5 and 25°C)); 63 s-1 for (2R)-ethyl-(3S)-methylmalate; 63 s-1 for (2R)-ethyl-(3S)-methylmalate (wild type enzyme, at pH 7.5 and 25°C); 63 s-1 for (2R)-ethyl-(3S)-methylmalate (wild type enzyme, in 50 mM K+-HEPES (pH 7.5 and 25°C))
kcat/KM: 0.005 mM-1 s-1 for (2R,3S)-dimethylmalate (mutant enzyme C124A, in 50 mM K+-HEPES (pH 7.5 and 25°C)); 0.01 mM-1 s-1 for (2R,3S)-2-methylisocitrate (wild type enzyme, in 50 mM K+-HEPES (pH 7.5 and 25°C)); 0.01 mM-1 s-1 for (2S,3R)-2-methylisocitrate (wild type enzyme, in 50 mM K+-HEPES (pH 7.5 and 25°C)); 0.1 mM-1 s-1 for (2R)-ethylmalate (wild type enzyme, in 50 mM K+-HEPES (pH 7.5 and 25°C)); 0.3 mM-1 s-1 for (2R)-propyl-(3S)-methylmalate (wild type enzyme, in 50 mM K+-HEPES (pH 7.5 and 25°C)); 1 mM-1 s-1 for (2R)-methylmalate (wild type enzyme, in 50 mM K+-HEPES (pH 7.5 and 25°C)); 20 mM-1 s-1 for (2R,3S)-dimethylmalate (mutant enzyme D59S, in 50 mM K+-HEPES (pH 7.5 and 25°C)); 30 mM-1 s-1 for (2R,3S)-dimethylmalate (mutant enzyme C124S, in 50 mM K+-HEPES (pH 7.5 and 25°C)); 50 mM-1 s-1 for (2R)-ethyl-(3S)-methylmalate (wild type enzyme, in 50 mM K+-HEPES (pH 7.5 and 25°C)); 60 mM-1 s-1 for (2R,3S)-dimethylmalate (mutant enzyme D59A, in 50 mM K+-HEPES (pH 7.5 and 25°C)); 90 mM-1 s-1 for (2R,3S)-dimethylmalate (wild type enzyme, in 50 mM K+-HEPES (pH 7.5 and 25°C)); 700000 mM-1 s-1 for (2R,3S)-dimethylmalate (mutant enzyme P240T, in 50 mM K+-HEPES (pH 7.5 and 25°C)); 2000000 mM-1 s-1 for (2R,3S)-dimethylmalate (mutant enzyme P240S, in 50 mM K+-HEPES (pH 7.5 and 25°C))
Function: metabolism (DMML is a key enzyme in bacterial nicotinate catabolism)
Variants: C124A (reduced activity); C124A (site-directed mutant for testing the contributions made by key active-site residues); C124A (the mutant shows decreased kcat compared to the wild type enzyme); C124S (reduced activity); C124S (site-directed mutant for testing the contributions made by key active-site residues); C124S (the mutant shows decreased kcat compared to the wild type enzyme); D59A (reduced activity); D59A (site-directed mutant for testing the contributions made by key active-site residues); D59A (the mutant shows decreased kcat compared to the wild type enzyme); D59S (reduced activity); D59S (site-directed mutant for testing the contributions made by key active-site residues); D59S (the mutant shows decreased kcat compared to the wild type enzyme); P240S (reduced activity); P240S (site-directed mutant for testing the contributions made by key active-site residues); P240S (the mutant shows decreased kcat compared to the wild type enzyme); P240T (reduced activity); P240T (site-directed mutant for testing the contributions made by key active-site residues); P240T (the mutant shows decreased kcat compared to the wild type enzyme); Y44F (inactive); Y44F (site-directed mutant for testing the contributions made by key active-site residues)
Subunits: homotetramer; homotetramer (4 * 32000, SDS-PAGE); homotetramer (4 * 31986, mass spectrometry); homotetramer (4 * 32117, calculated from amino acid sequence); tetramer (x-ray crystallography)
Molecular weight: 31986 Da (4 * 31986, mass spectrometry); 31990 Da (mass spectrometry); 31990 Da (determined by mass spectrometry); 32000 Da (SDS-PAGE); 32000 Da (determined by SDS-PAGE); 32117 Da (4 * 32117, calculated from amino acid sequence); 32120 Da (calculated from amino acid sequence); 32120 Da (theoretical); 110000 Da (gel filtration); 110000 Da (determined by gel-filtration chromatography)
pH optimum: 7.5; 7.5 (activity assay)
pH range: 5-8
Temperature optimum: 25 °C (activity assay)
Temperature range: 4.5-7.5 °C (activity drops at higher pH)
Crystal structure: DMML in complex with Mg2+ and in complex with Mg2+ and 3,3-difluorooxalacetate, hanging drop vapor diffusion method, using 0.2 M potassium thiocyanate, 0.1 M bis-Tris propane (pH 7.5), and 20k polyethylene glycol 3350, or using 14k polyethylene glycol 6000 and 0.1 M MES (pH 6.5); in complex with Mg2+, hanging drop vapour diffusion method; the crystal structure of DMML in complex with Mg2+ and in complex with Mg2+ and a substrate analog, the gem-diol of 3,3-difluoro-oxaloacetate, is determined
Cloning: expressed in Escherichia coli; expressed in Escherichia coli BL21(DE3) cells; into the vector pGEM-T Easy and subsequently into pET3c for expression in Escherichia coli BL21DE3 cells
Purification: by using a column chromatography-based protocol; Q-Sepharose column chromatography, ammonium sulfate precipitation, butyl Sepharose column chromatography, and phenyl Sepharose column chromatography
Names used: (2R,3S)-dimethylmalate lyase; 2,3-dimethylmalate lyase; An07g08390; DMML

Chotpatiwetchkul, W.; Jongkon, N.; Hannongbua, S.; Gleeson, M.P. QM/MM investigation of the reaction rates of substrates of 2,3-dimethylmalate lyase A catabolic protein isolated from Aspergillus niger (2016), J. Mol. Graph. Model., 68, 29-38 .
Organisms: Aspergillus niger
Natural substrates and products: (2R,3S)-2,3-dimethylmalate -> propanoate + pyruvate
Substrates and products: (2R)-methylmalate -> ?; (S)-malate -> ?; 3,3-difluorooxaloacetate -> ?; oxaloacetate -> oxalate + acetate
Metals and ions: Mn2+ (activates)
kcat: 0.00001 s-1 for (S)-malate (kcat less than 0.00001 sec-1, pH and temperature not specified in the publication); 0.00001 s-1 for 3,3-difluorooxaloacetate (kcat less than 0.00001 sec-1, pH and temperature not specified in the publication); 0.48 s-1 for oxaloacetate (pH and temperature not specified in the publication); 2.6 s-1 for (2R)-methylmalate (pH and temperature not specified in the publication); 19.2 s-1 for (2R,3S)-2,3-dimethylmalate (pH and temperature not specified in the publication)
Names used: DMML

Jongkon, N.; Chotpatiwetchkul, W.; Gleeson, M.P. Probing the catalytic mechanism involved in the isocitrate lyase superfamily hybrid quantum mechanical/molecular mechanical calculations on 2,3-dimethylmalate lyase (2015), J. Phys. Chem. B, 119, 11473-11484 .
Organisms: Mycobacterium tuberculosis
Natural substrates and products: (2R,3S)-2,3-dimethylmalate -> propanoate + pyruvate
Metals and ions: Mn2+ (contains Mn2+)
Names used: DMML